map2k4a (ZFIN:ZDB-GENE-060512-98)
GO-CAM causal activity model. Organism: Danio rerio.

Annotated activities:
- map2k4a acts causally upstream of or within determination of dorsal identity [PMID 17681137]